Organism: Prochlorococcus marinus (strain MIT 9303)

Sub-pathway: quinolinate from iminoaspartate
Step 1 of 1: Quinolinate synthase, gene nadA (P9303_15631), UniProt A2C9Z7, EC 2.5.1.72
  iminosuccinate + dihydroxyacetone phosphate => quinolinate + phosphate + 2 H2O + H(+) [RHEA:25888]
  Cofactors: [4Fe-4S] cluster
  Location: Cytoplasm
  Evidence for the pathway: by sequence model

Pathway: NAD(+) biosynthesis (cofactor biosynthesis) in Prochlorococcus marinus (strain MIT 9303).
